SART1 (Homo sapiens): relations recorded in Comparative Toxicogenomics Database
Gene-to-gene relations here were derived automatically, often by joining two papers through a shared chemical. They need not mean that one gene acts on the other.

SART1 has its state changed by OGA.
SART1 is affected by 4,4'-sulfonyldiphenol [PMID 31945527]; Aflatoxin B2 alpha [PMID 30157460]; Arsenic [PMID 25304211]; Arsenic Trioxide [PMID 29633893]; FR900359 [PMID 37730182]; N(alpha)-methyl-L-tryptophan [PMID 31054353]; Resveratrol [PMID 23557933]; Selenium [PMID 19244175]; acrylamide [PMID 32763439]; benzo[a]pyrene [PMID 20498004]; benzo[e]pyrene [PMID 30157460]; bisphenol A [PMID 12075121, 25181051, 33670352]; cadmium atom [PMID 35301059]; caffeine [PMID 35688186]; cisplatin [PMID 27392435]; coumarin [PMID 35688186]; cyclosporin A [PMID 25562108]; disodium selenite [PMID 18175754]; enzyme inhibitor [PMID 23301498]; ionomycin [PMID 15477007]; ivermectin [PMID 32959892]; methapyrilene [PMID 30157460]; ozone [PMID 35430440]; phorbol 13-acetate 12-myristate [PMID 15477007]; pyrrolidine dithiocarbamate [PMID 15477007].
SART1 is affected by quercetin [PMID 15309432]; ribonucleotide; sunitinib [PMID 31533062].